Possible Homo sapiens genes, matched automatically to the figure's text: MYC, PGF, LTBP2, ARNT, APP, HHIP, MAP3K7, RGMB, INGX, ANKRD1, FLRT2, CALCA, PTGS2, FAT4, SPRY4, CBL, DMD, CRKL, ERBB4, VEGFA, BCL3, EHD1, CLDN1, TNF, GNA14, CD151, TNFAIP3, CPQ, DGKD, CREB5, H3C12, GNA13, RCOR1, IL6, MAFG, CEBPB, AK3, BIRC3, CCNT1, CD86, SSX2, PTEN, ETV1, IL1A, H3-3B, EFEMP1

Caption: ( A) Biological process term; ( B) Molecular function term; ( C) Pathway enrichment terms of PPI network.
Paper: Identifying potential drug targets and candidate drugs for COVID-19: biological networks and structural modeling approaches. Gurudeeban Selvaraj, et al. F1000Res. 2021;10:Chem Inf Sci-127. PMC8080978, F3
Pathway figure: GO and Pathway enrichments of the PPI network
